Reaction: NAD+ + D-Talose <-> NADH + H+ + D-Talono-1,4-lactone (SABIO-RK)
MetaNetX Reaction: MNXR172671

Azospirillum brasilense: L-arabinose 1-dehydrogenase [NAD(P)+] (EC 1.1.1.376), araA (Q53TZ2). Source: Cloning, expression, and characterization of bacterial L-arabinose 1-dehydrogenase involved in an alternative pathway of L-arabinose metabolism (PMID 16326697).
  NAD+ + D-Talose => D-Talono-1,4-lactone + H+ + NADH; rate law Michaelis-Menten; pH 9, 30 °C; Km(D-Talose) 0.00395 ± 9e-05 M, kcat/Km(D-Talose) 261.7 ± 1.667 M^-1 s^-1, concentration(NAD+) 0.001 M, Vmax 2.833e-05 ± 1.667e-06 katal g^-1, concentration(D-Talose) 0.001 to 0.01 M, kcat 1.035 ± 0.02333 s^-1